L-threonine biosynthesis in Bacillus mycoides (strain KBAB4) (Bacillus weihenstephanensis)

Class: Amino-acid biosynthesis

Sub-pathway: L-threonine from L-aspartate
Step 4 of 5: Homoserine kinase, gene thrB (BcerKBAB4_1835), UniProt A9VQT3, EC 2.7.1.39
  L-homoserine + ATP = O-phospho-L-homoserine + ADP + H(+) [RHEA:13985]
  Location: Cytoplasm
  Function: Catalyzes the ATP-dependent phosphorylation of L-homoserine to L-homoserine phosphate.
  Evidence for the pathway: by sequence model
